# Septin7 (septin 7)

Organism: Mus musculus
Source: PhosphoSitePlus regulatory sites

Modified sites with a known effect (1):
- T425 phosphorylation: EQQNSSRtLEKNKKK | function: molecular association, regulation; intracellular localization | process: cytoskeletal reorganization | protein binding: PSD-95 (induced) | note: required for dendritic spine formation, localizes to dendritic spines on phosphorylation | PMID 28065648

Protein type: Cell cycle regulation; Cytoskeletal; Hydrolase
UniProt: O55131
